Ltbp3: innate immunity interactions
Curated in InnateDB. Organism: Mus musculus.

Ltbp3 physically interacts with Stat3 (physical interaction; Ltbp3 dna). chromatin immunoprecipitation assays, fibroblast, embryonic fibroblast cell line, PMID 18065416